Regulator: selumetinib
Type: chemical
Organism: Homo sapiens
Identifier: CHEBI:90227

Targets:
selumetinib (chemical) down-regulates the activity of ERK1/2 (protein family) by chemical inhibition. PMID 25487801
selumetinib (chemical) down-regulates MAP2K1 by chemical inhibition. Other
selumetinib (chemical) down-regulates the activity of MAP2K1 by chemical inhibition. PMID 22037378
selumetinib (chemical) down-regulates the activity of MAP2K2 by chemical inhibition. PMID 22037378
selumetinib (chemical) down-regulates MEK1/2 (protein family) by chemical inhibition. Other